DGK1 (SGD:S000005838)
GO-CAM causal activity model. Organism: Saccharomyces cerevisiae S288C.

Annotated activities:
- DGK1 has CTP-dependent diacylglycerol kinase activity [PMID 18458075]
- DGK1 acts in regulation of isopentenyl diphosphate biosynthetic process, mevalonate pathway [PMID 32058036]
- DGK1 acts in phosphatidic acid biosynthetic process [PMID 18458076]
Other statements:
- DGK1 (located in endoplasmic reticulum membrane) [PMID 11481671]
- DGK1 (located in endoplasmic reticulum) [PMID 26928762]